NRD1 (SGD:S000005195)
GO-CAM causal activity model. Organism: Saccharomyces cerevisiae S288C.

Annotated activities:
- NRD1 has RNA binding [direct assay: PMID 9618475]
- NRD1 has mRNA binding [high throughput direct assay: PMID 23222640]
- NRD1 acts in nuclear mRNA surveillance [mutant phenotype: PMID 21113025]
- NRD1 acts in antisense RNA transcript catabolic process (input NNR2) [direct assay: PMID 27190003]
- NRD1 acts in termination of RNA polymerase II transcription, exosome-dependent [direct assay: PMID 16427013]
- NRD1 acts in sno(s)RNA 3'-end processing [mutant phenotype: PMID 11565036]
- NRD1 acts in tRNA 3'-end processing [mutant phenotype: PMID 21460797]
- NRD1 acts in mRNA 3'-end processing [mutant phenotype: PMID 11565036]
- NRD1 acts in CUT catabolic process [mutant phenotype: PMID 16973436]
- NRD1 acts in snRNA 3'-end processing [mutant phenotype: PMID 11565036]
- NRD1 acts in antisense RNA transcript catabolic process [mutant phenotype: PMID 22028667]
- NRD1 has protein binding; input MPP6 [physical interaction: PMID 27076633]
- NRD1 has protein binding; input PAP2 [physical interaction: PMID 27076633]
- NRD1 has protein domain specific binding [direct assay: PMID 18660819]
- NRD1 has transcription regulatory region RNA binding [direct assay: PMID 21084293]
Other statements:
- NRD1 (part of Nrd1 complex) [direct assay: PMID 10655211]